Organism: Homo sapiens
Source: DisGeNet, disease

Members (2):
HADHA, HADHB

Category: Trifunctional Protein Deficiency, Type 2